dihydrofolate:NAD+ oxidoreductase
KEGG reaction R02235

Equation
Dihydrofolate + NAD+ <=> Folate + NADH + H+

Compounds
* NAD+ (C00003, C21H28N7O14P2)
* NADH (C00004, C21H29N7O14P2)
* H+ (C00080, H)
* Dihydrofolate (C00415, C19H21N7O6)
* Folate (C00504, C19H19N7O6)

Substrate-product pairs
* NAD+ / NADH (RC00001)
* Dihydrofolate / Folate (RC00158)

Pathways
* One carbon pool by folate (map00670)
* Folate biosynthesis (map00790)
* Metabolic pathways (map01100)
* Biosynthesis of cofactors (map01240)

Enzymes
* dihydrofolate reductase (EC 1.5.1.3)

Orthologs
* dihydrofolate reductase (DHFR, folA, K00287): human DHFR, DHFR2; budding yeast DFR1; E. coli folA
* dihydrofolate reductase / thymidylate synthase (DHFR-TS, K13998): Arabidopsis THY-1, AT2G21550, THY-2
* dihydrofolate reductase (trimethoprim resistance protein) (dfrA1, dhfr, K18589)
* dihydrofolate reductase (trimethoprim resistance protein) (dfrA12, dhfr, K18590)
* dihydrofolate reductase (trimethoprim resistance protein) (dfrD, dhfr, K18591)
* dihydrofolate reductase (trimethoprim resistance protein) (dfrA10, dfr10, K19643)
* dihydrofolate reductase (trimethoprim resistance protein) (dfrA19, dfrA18, K19644)
